A KEGG ortholog group

[Pathways]
- Tight junction (map04530)
- Pathogenic Escherichia coli infection (map05130)
- Shigellosis (map05131)
- Fluid shear stress and atherosclerosis (map05418)

[Diseases]
- Neurodevelopmental disorder with structural brain abnormalities (H02470)

[Functional classification]
- KEGG Orthology (KO) > Brite Hierarchies > Protein families: genetic information processing > Membrane trafficking
- Membrane trafficking > Others > Rho GTPase associated proteins > Rho guanine nucleotide exchange factors (GEFs)

Name of this ortholog: Rho guanine nucleotide exchange factor 2
KEGG ortholog K12791
Symbol: ARHGEF2, GEF-H1

[Genes in model organisms]
- Homo sapiens (human): ARHGEF2
- Mus musculus (house mouse): Arhgef2
- Rattus norvegicus (rat): Arhgef2
- Danio rerio (zebrafish): arhgef2a, arhgef2b

[Cross-references]
- GO: 0005085

[References]
- Krendel M et al. Nucleotide exchange factor GEF-H1 mediates cross-talk between microtubules and the actin cytoskeleton. Nat Cell Biol 4:294-301 (2002) doi:10.1038/ncb773
- Ren Y et al. Cloning and characterization of GEF-H1, a microtubule-associated guanine nucleotide exchange factor for Rac and Rho GTPases. J Biol Chem 273:34954-60 (1998) PMID:9857026
